Covalent Binding, Protein leads to Activation, Dendritic Cells
Key event relationship 377, AOP-Wiki
Upstream event: Covalent Binding, Protein
Downstream event: Activation, Dendritic Cells

Taxa (evidence): human (high)
Life stages: All life stages
Sex: Unspecific

Part of:
- Covalent Binding, Protein, leading to Increase, Allergic Respiratory Hypersensitivity Response (AOP 39)
- Covalent Protein binding leading to Skin Sensitisation (AOP 40)

Description:
Dendritic cells are activated directly by exposure to haptens in both skin and respiratory sensitization.
This portion of the KER description is based only on the OECD document 2012 and needs updating:
As noted in the AOP during allergen contact with the skin, immature epidermal dendritic cells, known as Langerhans cells, and dermal dendritic cells serve as antigen-presenting cells[1];[2];[3]. In this role, they recognize and internalize the hapten-protein complex formed during covalent binding. Subsequently, the dendritic cell loses its ability to seize new hapten-protein complexes and gains the potential to display the allergen-MHC-complex to naive T-cells; this process is often referred to as dendritic cell maturation.

Biological plausibility:
It is accepted and experimentally proved that during skin sensitisation process, immature epidermal and dermal dendritic cells recognize and internalize the hapten-protein complex formed during covalent binding and subsequently mature and migrate to the local lymph nodes[1];[2];[3].
Monocyte-derived DCs (Mo-DCs) and THP-1 cells exposed to haptens with cysteine, lysine, or cysteine/lysine reactivity induced the expression of Nrf2 pathway-related genes when exposed to chemical sensitizers having cysteine and cysteine/ lysine affinities, while lysine-reactive chemicals (phthalic anhydride [PA] and TMA) were less efficient. (Migdal et al., 2013) Also, these chemicals did not prod the Mo-DCs to produce maturation markers CD86 and CD83, while PA was able to modify THP-1 cells to produce CD86 and CD54 markers.
(Toebak et al., 2006) used Mo-DCs to investigate the polarization potential of TMA compared to contact and protein allergens. In contrast to 2,4-dinitrochlorobenzene (DNCB) and similarly to protein allergen Der p1, TMA led to a decreased IL-12p70/IL-10 ratio and did not induce TNF-a or CXCL10 production, a demonstration of Th2-skewing. TMA was also found to increase the production of the cytokines IL-10 and IL-13, another hallmark of Th2 response, in DCs enriched from human blood. (Holden et al., 2008) Finally, TMA induced increased production of IL-10 when incubated with precision cut lung slices (PCLS) for 24 hours. (Lauenstein et al., 2014)
In BALB/c mice, TDI applied to the skin led to TDI-haptenated protein (TDI-hp) (skin keratins and albumin) localization in the stratum corneum, hair follicles, and sebaceous glands within 3 hours, with intensity of staining following a dose–response relationship. (Nayak et al., 2014) Subsequently, CD11b+, Langerin (CD207)-expressing DCs, and CD103+ cells migrated to regions of TDI-hp staining. These cells are involved in antigen uptake and stimulation of effector T cells.
Migration depends on the expression of chemokine receptors and their respective CCLs, as well as on adhesion molecules, such as integrins. DCs express receptors for, and respond to, constitutive and inflammatory chemokines and other chemoattractants, such as platelet-activating factor and formyl peptides.

Empirical evidence:
There is good agreement between the sequences of biochemical and physiological events leading to skin sensitisation (see [4];[5];[6];[7];[8];[9]).
Using a flow-cytometric assay, the influence of contact sensitisers on endocytic mechanisms in murine Langerhans cells was measured. Epidermal cell suspensions were labelled with a monoclonal antibody directed to MHC class II molecules and pH-sensitive fluorochrome-coupled second step reagents. Study reported that stimulation with well-known sensitising compounds resulted in a partial conservation of the fluorescence intensity due to the internalisation of the labelled complexes into less acidic compartments. For untreated Langerhans cells or in the presence of irritants a significant quenching of fluorescence intensity due to the internalization of the MHC-antibody complexes into acidic compartments was noticed[10]. In the h-CLAT assay measuring the expression of CD86 and CD54 protein markers on the surface of the human monocytic leukemia cell line THP-1, the cell exposure to known non sensitisers does not increase cell biomarker expression. On the contrary, exposure to well-known sensitisers leads to an increase of the CD86 and CD54 expression[11];[12].
In BALB/c mice, topical application of TMA induced rapid cytokine secretion in the skin—namely IL-4 and IL-10, which was not the case for the skin sensitizer DNCB. Increased IL-4 and IL-10 were also detected in the DLN after TMA exposure, and DC migration to the DLN was confirmed, although delayed behind DNCB-caused migration. Anti-IL-10 antibody ameliorated this response to TMA. (Cumberbatch et al., 2005)​

Uncertainties and inconsistencies:
The expression of other cytokines linked to skin sensitisers include IL-1 α, IL-1β, IL-18, and TNF-α form the basis for other dendritic cell assays. In general, an increase in cytokine/chemokine secretion or receptor expression is observed when sensitisers were tested but not when non-sensitisers were tested. However, there is currently only a limited number of chemicals evaluated in more than one assay and results are sometimes contradictory.
Much investigation has gone into assessing the specific mechanistic events involved in skin sensitizer-caused DC migration. Ex vivo studies with intact human skin, epidermal sheets, and MUTZ-3-derived Langerhans cells (LC) show that fibroblasts mediate migration of cytokine-matured LC via chemokines, including CXCL12, CXCR4, and dermis-derived CCL2 and CCL5. (Ouwehand et al., 2008, 2011, 2012) The relevance of these studies for respiratory sensitization is not known. Some evidence indicates that IL-10, upregulated by TMA, may block the migration of LC for a short period of time to allow a Th2 phenotype to develop.(Holden et al., 2008, Cumberbatch et al., 2005)

Quantitative understanding:
It is not known how much change in the first event is needed to impact the second.

Time scale:
Mo-DCs express maturation factors in a few hours following exposure, similar in time-scale to the activation of inflammatory responses. In vivo, DC migration to lymph nodes is typically measured 18 hours after exposure.

References:
- ↑ 1.0 1.1 Ryan CA, Gerberick GF, Gildea LA, Hulette BC, Bettis CJ, Cumberbatch M, Dearman RJ and Kimber I. 2005. Interactions of contact allergens with dendritic cells: opportunities and challenges for the development of novel approaches to hazard assessment. Toxicol. Sci. 88: 4-11.
- ↑ 2.0 2.1 Ryan CA, Kimber I, Basketter DA, Pallardy M, Gildea LA, Gerberick GF. 2007. Dendritic cells and skin sensitisation. Biological roles and uses in hazard identification. Toxicol. Appl. Pharmacol. 221: 384-394.
- ↑ 3.0 3.1 Kimber I, Basketter DA, Gerberick GF, Ryan CA and Dearman RJ. 2011. Chemical allergy: Translating biology into hazard characterization. Toxicol. Sci. 120(S1): S238-S268.
- ↑ Gerberick F, Aleksic M, Basketter D, Casati S, Karlberg AT, Kern P, Kimber I, Lepoittevin JP, Natsch A, Ovigne JM, Rovida C, Sakaguchi H and Schultz T. 2008. Chemical reactivity measurement and the predictive identification of skin sensitisers. Altern. Lab. Anim.36: 215-242.
- ↑ Karlberg AT, Bergström MA, Börje A, Luthman, K, Nilsson JL. 2008. Allergic contact dermatitis- formation, structural requirements, and reactivity of skin sensitizers. Chem. Res. Toxicol. 21: 53-69.
- ↑ Vocanson M, Hennino A, Rozieres A, Poyet G, Nicolas JF. 2009. Effector and regulatory mechanisms in allergic contact dermatitis. Allergy 64: 1699-1714.
- ↑ Aeby P, Ashikaga T, Bessou-Touya S, Schapky A, Geberick F, Kern P, Marrec-Fairley M, Maxwell G, Ovigne J-M, Sakaguchi H, Reisinger K, Tailhardat M, Martinozzi-Teisser S, Winkler P. 2010. Identifying and characterizing chemical skin sensitizers without animal testing; Colipa’s research and methods development program. Toxicol. In Vitro 24: 1465-1473.
- ↑ Basketter DA and Kimber I. 2010. Contact hypersensitivity. In: McQueen, CA (ed) Comparative Toxicology Vol. 5, 2nd Ed. Elsevier, Kidlington, UK, pp. 397-411.
- ↑ Adler S, Basketter D, Creton S, Pelkonen O, van Benthem J, Zuang V, Ejner-Andersen K, Angers- Loustau A, Aptula A, Bal-Price A, Benfenati E, Bernauer U, Bessems J, Bois FY, Boobis A, Brandon E, Bremer S, Broschard T, Casati S Coecke S Corvi R, Cronin M, Daston G, Dekant W, Felter S, Grignard E, Gundert-Remy U, Heinonen T, Kimber I, Kleinjans J, Komulainen H, Kreiling R, Kreysa J, Batista Leite S, Loizou G, Maxwell G, Mazzatorta P, Munn S, Pfuhler S, Phrakonkham P, Piersma A, Poth A, Prieto P, Repetto G, Rogiers V, Schoeters G, Schwarz M, Serafimova R, Tahti H, Testai E, van Delft J, van Loveren H, Vinken M, Worth A, Zaldivar JM. 2011. Alternative (non-animal) methods for cosmetics testing: current status and future prospects-2010. Arch. Toxicol. 85: 367-485.
- ↑ Lempertz U, Kühn U, Knop J and Becker D. 1996. An approach to predictive testing of contact sensitizers in vitro by monitoring their influence on endocytic mechanisms. Internat. Arch. Allergy Immunol. 111: 64-70.
- ↑ Sakaguchi H, Ashikaga T, Miyazawa M, Kosaka N, Ito Y, Yoneyama K, Sono S, Itagaki H, Toyoda H, Suzuki H. 2009. The relationship between CD86/CD54 expression and THP-1 cell viability in an in vitro skin sensitisation test-human cell line activation test (h-CLAT). Cell Biol. Toxicol. 25: 109-126.
- ↑ Ashikaga T, Sakaguchi H, Sono S, Kosaka N, Ishikawa M, Nukada Y, Miyazawa M, Ito Y, Nishiyama N, Itagaki H. 2010. A comparative evaluation of in vitro skin sensitisation tests: the human cell-line activation test (h-CLAT) versus the local lymph node assay (LLNA). Altern. Lab. Anim. 38:275-84.
CUMBERBATCH, M., CLELLAND, K., DEARMAN, R. J. & KIMBER, I. 2005. Impact of cutaneous IL-10 on resident epidermal Langerhans' cells and the development of polarized immune responses. J Immunol, 175, 43-50.
HOLDEN, N. J., BEDFORD, P. A., MCCARTHY, N. E., MARKS, N. A., IND, P. W., JOWSEY, I. R., BASKETTER, D. A. & KNIGHT, S. C. 2008. Dendritic cells from control but not atopic donors respond to contact and respiratory sensitizer treatment in vitro with differential cytokine production and altered stimulatory capacity. Clin Exp Allergy, 38, 1148-59.
MIGDAL, C., BOTTON, J., EL ALI, Z., AZOURY, M. E., GULDEMANN, J., GIMÉNEZ-ARNAU, E., LEPOITTEVIN, J. P., KERDINE-RÖMER, S. & PALLARDY, M. 2013. Reactivity of chemical sensitizers toward amino acids in cellulo plays a role in the activation of the Nrf2-ARE pathway in human monocyte dendritic cells and the THP-1 cell line. Toxicol Sci, 133, 259-74.
NAYAK, A. P., HETTICK, J. M., SIEGEL, P. D., ANDERSON, S. E., LONG, C. M., GREEN, B. J. & BEEZHOLD, D. H. 2014. Toluene diisocyanate (TDI) disposition and co-localization of immune cells in hair follicles. Toxicol Sci, 140, 327-37.
OUWEHAND, K., SANTEGOETS, S. J., BRUYNZEEL, D. P., SCHEPER, R. J., DE GRUIJL, T. D. & GIBBS, S. 2008. CXCL12 is essential for migration of activated Langerhans cells from epidermis to dermis. Eur J Immunol, 38, 3050-9.
OUWEHAND, K., SPIEKSTRA, S. W., WAAIJMAN, T., BREETVELD, M., SCHEPER, R. J., DE GRUIJL, T. D. & GIBBS, S. 2012. CCL5 and CCL20 mediate immigration of Langerhans cells into the epidermis of full thickness human skin equivalents. Eur J Cell Biol, 91, 765-73.
OUWEHAND, K., SPIEKSTRA, S. W., WAAIJMAN, T., SCHEPER, R. J., DE GRUIJL, T. D. & GIBBS, S. 2011. Technical advance: Langerhans cells derived from a human cell line in a full-thickness skin equivalent undergo allergen-induced maturation and migration. J Leukoc Biol, 90, 1027-33.
TOEBAK, M. J., MOED, H., VON BLOMBERG, M. B., BRUYNZEEL, D. P., GIBBS, S., SCHEPER, R. J. & RUSTEMEYER, T. 2006. Intrinsic characteristics of contact and respiratory allergens influence production of polarizing cytokines by dendritic cells. Contact Dermatitis, 55, 238-45.